Cofactor and Prosthetic Group Biosynthesis in Acetobacter pomorum
Subsystem of Ankrah2021 - Genome scale metabolic model of Drosophila gut microbe Acetobacter pomorum (BioModels MODEL2002040003), a genome-scale metabolic model of Acetobacter pomorum. It holds 14 reactions and 14 genes.

1. ISC Cysteine desulfuration (ICYSDS), EC 2.8.1.7
   L-Cysteine + IscS sulfur acceptor protein → L-Alanine + IscS with bound sulfur  (cytoplasm)
   Genes: ApDm4_1974 and ApDm4_1627 and ApDm4_1622

2. 5'-deoxyadenosine nuclosidase (5DOAN)
   5'-Deoxyadenosine + H2O → 5'-deoxyribose + Adenine  (cytoplasm)
   Genes: ApDm4_1684

3. Formaldehyde dehydrogenase (FALDH2), EC 1.1.1.284
   hydroxymethylglutathione + Nicotinamide adenine dinucleotide ⇌ S-Formylglutathione + H+ + Nicotinamide adenine dinucleotide - reduced  (cytoplasm)
   Genes: ApDm4_0543

4. S-Formylglutathione hydralase (SFGTHi), EC 3.1.2.12
   S-Formylglutathione + H2O → Formate + Reduced glutathione + H+  (cytoplasm)
   Genes: ApDm4_0816

5. Molybdenum cofactor synthase (MOCOS)
   2 H+ + Molybdate + adenylated molybdopterin → AMP + Cu2+ + H2O + molybdenum cofactor  (cytoplasm)
   Genes: ApDm4_0725

6. Bis-molybdenum cofactor synthase (BMOCOS)
   molybdenum cofactor + adenylated molybdopterin → AMP + bis-molybdenum cofactor + Cu2+  (cytoplasm)
   Genes: ApDm4_0725

7. Molybdopterin synthase sulfurylase (MPTSS)
   ATP + H+ + MoaD Protein with carboxylate → MoaD Protein with bound AMP + Diphosphate  (cytoplasm)
   Genes: ApDm4_2713

8. SUF Cysteine desulfuration (SCYSDS), EC 2.8.1.7
   L-Cysteine + SufSE sulfur acceptor complex → L-Alanine + SufSE with bound sulfur  (cytoplasm)
   Genes: ApDm4_0804 and ApDm4_1626

9. SUF [2Fe-2S] Synthesis (S2FE2SS)
   ATP + Flavin adenine dinucleotide reduced + 2 Fe2+ + H2O + SufBCD scaffold complex + 2 SufSE with bound sulfur → ADP + Flavin adenine dinucleotide oxidized + 7 H+ + Phosphate + SufBCD with bound [2Fe-2S] cluster + 2 SufSE sulfur acceptor complex  (cytoplasm)
   Genes: ApDm4_1623 and ApDm4_1624 and ApDm4_1625 and ApDm4_0804 and ApDm4_1626

10. SUF [2Fe-2S] Synthesis II (S2FE2SS2)
   ATP + Flavin adenine dinucleotide reduced + 2 Fe2+ + H2O + SufBCD with bound [2Fe-2S] cluster + 2 SufSE with bound sulfur → ADP + Flavin adenine dinucleotide oxidized + 7 H+ + Phosphate + SufBCD with two bound [2Fe-2S] clusters + 2 SufSE sulfur acceptor complex  (cytoplasm)
   Genes: ApDm4_1623 and ApDm4_1624 and ApDm4_1625 and ApDm4_0804 and ApDm4_1626

11. SUF [4Fe-4S] Reduction (S4FE4SR)
   Flavin adenine dinucleotide reduced + 2 H+ + SufBCD with two bound [2Fe-2S] clusters → Flavin adenine dinucleotide oxidized + SufBCD with bound [4Fe-4S] cluster  (cytoplasm)
   Genes: ApDm4_1623 and ApDm4_1624 and ApDm4_1625

12. SUF [4Fe-4S] Transfer (S4FE4ST)
   4 H+ + SufBCD with bound [4Fe-4S] cluster → [4Fe-4S] iron-sulfur cluster + SufBCD scaffold complex  (cytoplasm)
   Genes: ApDm4_1629 and ApDm4_1623 and ApDm4_1624 and ApDm4_1625

13. SUF [2Fe-2S] regeneration (S2FE2SR)
   [2Fe-1S] desulfurated iron-sulfur cluster + ATP + H2O + SufBCD scaffold complex + SufSE with bound sulfur → ADP + 5 H+ + Phosphate + SufBCD with bound [2Fe-2S] cluster + SufSE sulfur acceptor complex  (cytoplasm)
   Genes: ApDm4_1623 and ApDm4_1624 and ApDm4_1625 and ApDm4_0804 and ApDm4_1626

14. SUF [2Fe-2S] Transfer (S2FE2ST)
   4 H+ + SufBCD with bound [2Fe-2S] cluster → [2Fe-2S] iron-sulfur cluster + SufBCD scaffold complex  (cytoplasm)
   Genes: ApDm4_1629 and ApDm4_1623 and ApDm4_1624 and ApDm4_1625

Genes: ApDm4_0804, ApDm4_1626, ApDm4_1623, ApDm4_1624, ApDm4_1625, ApDm4_1629, ApDm4_1974, ApDm4_1627, ApDm4_1622, ApDm4_1684, ApDm4_0543, ApDm4_0816, ApDm4_0725, ApDm4_2713